Myef2: innate immunity interactions
Curated in InnateDB. Organism: Mus musculus.

Eed interacts with Myef2 (physical association). coimmunoprecipitation, stem cell, embryo, PMID 24457600; affinity chromatography technology, PMID 24457600
Sox2 interacts with Myef2 (physical association; Myef2 dna). chromatin immunoprecipitation assay, squamous epithelial cell, squamous cell carcinoma cell, PMID 24909994